Mephenytoin
Macaca fascicularis, Comparative Toxicogenomics Database, MeSH D008617

Interactions in context:
- CYP2C protein results in increased hydroxylation of Mephenytoin (PMID 9195021)
- CYP2C19 protein affects the metabolism of Mephenytoin (PMID 16648389)
- CYP2C9 protein affects the metabolism of Mephenytoin (PMID 16648389)
- CYP2C9 protein results in increased hydrolysis of Mephenytoin (PMID 21347438)
- CYP2C93 protein results in increased hydrolysis of Mephenytoin (PMID 21347438)
